2,6-diisopropyl-4-(3-(3-methyl-3H-diazirin-3-yl)propyl)phenol
Homo sapiens, Comparative Toxicogenomics Database, MeSH C570407

Interactions in context:
- 2,6-diisopropyl-4-(3-(3-methyl-3H-diazirin-3-yl)propyl)phenol promotes the reaction [Flunitrazepam binds to [GABRA1 protein binds to GABRB3 protein binds to GABRG2 protein]] (PMID 22029276)
- 2,6-diisopropyl-4-(3-(3-methyl-3H-diazirin-3-yl)propyl)phenol promotes the reaction [Muscimol binds to [GABRA1 protein binds to GABRB3 protein binds to GABRG2 protein]] (PMID 22029276)
- 2,6-diisopropyl-4-(3-(3-methyl-3H-diazirin-3-yl)propyl)phenol results in increased activity of [GABRA1 protein binds to GABRB2 protein binds to GABRG2 protein] (PMID 22029276)
